Organism: Mus musculus

Ligands in cell-cell communication lists:
1. Nectin2 (Nectin-2): listed by CellChatDB v2, ConnectomeDB2025, NicheNet v1; NECTIN signalling; cell-cell contact; KEGG: mmu04514; inferred from the human pair; PMID 19815499, 28515320, 37542773
2. Pvr: listed by CellChatDB v2, ConnectomeDB2025, NicheNet v1; PVR signalling; cell-cell contact; KEGG: mmu04514; PMID 19815499, 24658051
3. Nectin3 (Nectin-3): listed by CellChatDB v2, NicheNet v1; NECTIN signalling; cell-cell contact; KEGG: mmu04514; PMID 1313846
4. Cd226 (CD226 antigen): listed by NicheNet v1; predicted
5. Nectin4 (Nectin-4): listed by ConnectomeDB2025; inferred from the human pair; PMID 32503945, 37542773

Receptor: Tigit
Protein name: T-cell immunoreceptor with Ig and ITIM domains